TAS2R1: pathway-derived functional interactions
Reactome functional interaction network. Organism: Homo sapiens.

TAS2R1 is functionally linked, without direction, to [same complex, shared input] GNAI1, GNAI2, GNAI3, GNAT3, GNB1, GNG2.
TAS2R1 is functionally linked, without direction, to [same complex] GNB3, GNG13.
TAS2R1 is inhibited by (-) [inhibition] GPSM1, GPSM3.